perfluoropentanoic acid
Mus musculus, Comparative Toxicogenomics Database, MeSH C000619812

Perfluoropentanoic acid results in increased expression of mRNA:
- Acox1, Ehhadh, Fabp1, Flg, Il6, Krt10, Loricrin, Pltp, Pparg, S100a7a, Serpine1, Tslp (PMID 36435305)

Perfluoropentanoic acid results in decreased expression of mRNA:
- Ppara, Ppard (PMID 36435305)

Effects on cell and tissue processes:
- perfluoropentanoic acid results in increased negative regulation of cholesterol biosynthetic process, in Serum (PMID 36435305)
